Somatostatin (INN)
KEGG drug D07431

## Properties
* Formula: C76H104N18O19S2
* Exact mass: 1636.7167
* Mol weight: 1637.88
* Type: Peptide
* Sequence: Ala Gly Cys Lys Asn Phe Phe Trp Lys Thr Phe Thr Ser Cys (Disulfide bridge: 3-14)

## Efficacy
* Hemostatic (gastrointestinal tract), Somatostatin receptor agonist

## Pathways of the targets
* Neuroactive ligand-receptor interaction (hsa04080)
* Gastric acid secretion (hsa04971)

## Class
* Hormonal agent
* DG01588  Somatostatin receptor agonist

## Classification
* Anatomical Therapeutic Chemical (ATC) classification > H SYSTEMIC HORMONAL PREPARATIONS, EXCL. SEX HORMONES AND INSULINS > H01 PITUITARY AND HYPOTHALAMIC HORMONES AND ANALOGUES > H01C HYPOTHALAMIC HORMONES > H01CB Somatostatin and analogues > H01CB01 Somatostatin
* Drug groups > Hormonal agent > DG01588  Somatostatin receptor agonist
* Target-based classification of drugs > G Protein-coupled receptors > Rhodopsin family > Somatostatin > SSTR

## Comment
* Peptide hormone
* Hypothelamic hormones
* growth hormone release inhibitor, GH-RIF
* ATC code: H01CB01

## Cross-references
* CAS: 38916-34-6
* PubChem: 96024429
* ChEBI: 64628
* NIKKAJI: J246.129C
